Ubiquitylated sites in proteins revealed by diGly proteomics in PC9/GR cells
Integrative Analysis of Proteome and Ubiquitylome Reveals Unique Features of Lysosomal and Endocytic Pathways in Gefitinib‐Resistant Non‐Small Cell Lung Cancer Cells. Wang Li, et al. Proteomics. 2018 Aug;18(15):1700388. PMC6099292, F5

Ubiquitylated sites in proteins revealed by diGly proteomics in PC9/GR cells. Ubiquitylated proteins are listed in the following pathways: for SNARE interactions in vesicular transport pathway (red), the ubiquitylated targets are STX3, STX19, BET1, USE1, SNAP23, VAMP8, VAMP4, VAMP5, VAMP7, and VAMP3; for the endocytosis pathway (blue), the target proteins are: PLD1, HSPA8, EGFR, CLTA, CLTC, TGFBR1, ITCH, ITCH, CAV1, TFRC, HLA‐C, RAB5C, RAB7A,RAB11B, PML, AP2M1,TSG101, VPS37A, MVB12B, CHMP2A,LDLR, RUFY1, ARFGAP1, CAV2, and NEDD4L; for the lysosome pathway (blue), they are: ATP6V0A4, ATP6AP1, CLTA, CLTC, ABCA2, SLC17A5, MFSD8, CTNS, LAPTM4A, CLN3, and AP1G1; for the ABC transporter pathway (grey), they are: ABCA2, ABCA12, TAP2, ABCB6, ABCC1, ABCC2, and ABCC4; for the phagosome pathway (pink), the targets are: ATP6V1C1, ATP6V1E1, ATP6V0A4, ATP6AP1, RAC1, TAP2, ACTB, ITGB1, ITGA2, TFRC, HLA‐C, TUBA1B, TUBB4B, RAB5C, RAB7A, OLR1, DYNC1H1, and VAMP3; for the ubiquitin mediate proteolysis pathway (brown), the target proteins are: CDC27, FBXW11, CUL3, WWP2, ITCH, ITCH, PML, UBE2G1, UBE2N, HUWE1, PRPF19, TRIM32, DDB1, SAE1, UBA3, UBA6, NEDD4L, and BIRC2; for the endocrine and other factor‐regulated calcium reabsorption pathway (red), the targets are: ATP1A1, PRKCB, PRKACB, GNAS, GNAQ, CLTA, CLTC, ATP2B1, and AP2M1. Dotted lines indicated cell organelle where the pathways function. ↑and↓ indicate protein level decreases or increases in gefitinib‐resistant PC9/GR cells.

Possible Homo sapiens genes, matched automatically to the figure's text: 107966124, STX3, STX19, PLD1, SNAR-E, CDC27, CUL3, SNAP23, TGFBR1, PML, WWP2, USE1, PRPF19, TFRC, VAMP7, VAMP3, VPS37A, CHMP2A, CLTA, TRIM32, PRKCB, EGFR, CLTC, GNAS, PRKACB, TAP2, ITGB1, HLA-C, ABCC1, ABCA12, ACTB, ABCC2, CLN3, ABCA2, RAB11B, TSG101
